An enzyme

[Reaction]
* futalosine + H2O = dehypoxanthine futalosine + hypoxanthine

[Reactions in KEGG]
* Futalosine + H2O <=> Dehypoxanthine futalosine + Hypoxanthine (R08587)

[Substrates]
* futalosine; H2O

[Products]
* dehypoxanthine futalosine; hypoxanthine

[Pathways]
* Ubiquinone and other terpenoid-quinone biosynthesis (map00130)
* Metabolic pathways (map01100)
* Biosynthesis of secondary metabolites (map01110)

The enzyme described above: futalosine hydrolase
EC 3.2.2.26
Class: Hydrolases > Glycosylases > Hydrolysing N-glycosyl compounds
Systematic name: futalosine ribohydrolase
Also called: futalosine nucleosidase; MqnB (ambiguous)

[Comment]
* This enzyme, which is specific for futalosine, catalyses the second step of a novel menaquinone biosynthetic pathway that is found in some prokaryotes.

[Orthologs]
* futalosine hydrolase (mqnB, K11783)

[History]
* EC 3.2.2.26 created 2008

[References]
* Hiratsuka T et al. An alternative menaquinone biosynthetic pathway operating in microorganisms. Science 321:1670-3 (2008) PMID:18801996
